MNXR124097: vinyl chloride reductive dehalogenase

Reaction: a reduced two electron carrier (MNXM36) + chloroethene (MNXM732238) = chloride (MNXM735978) + ethene (MNXM740127) + Acceptor (MNXM8975)
Not balanced or not checked.
Compounds:
- a reduced two electron carrier (MNXM36; metacycM:Donor-H2), H4*, charge 0, SMILES [H][*]([H])([H])[H]
- chloroethene (MNXM732238; chebi:28509), C2H3Cl, charge 0, SMILES C=CCl
- chloride (MNXM735978; chebi:17996), Cl, charge -1, SMILES [Cl-]
- ethene (MNXM740127; chebi:18153), C2H4, charge 0, SMILES C=C
- Acceptor (MNXM8975; keggC:C00028)
EC numbers: 1.21.99.M2; 1.97.1.-

The same reaction in each source database:
- MetaCyc VCREDCHLOR-RXN (vinyl chloride reductive dehalogenase): ethene + chloride + an oxidized electron carrier + H+ <= chloroethene + a reduced two electron carrier
- ModelSEED rxn27439 (vinyl chloride reductive dehalogenase; VCREDCHLOR-RXN.c): Chloroethylene + Donor-H2 = H+ + Cl- + Ethylene + Acceptor
- ModelSEED rxn27440 (vinyl chloride reductive dehalogenase; VCREDCHLOR-RXN.e): Chloroethylene + Donor-H2 = H+ + Cl- + Ethylene + Acceptor
